Curated chemical-gene interactions, Comparative Toxicogenomics Database
Organism: Danio rerio

Interactions in context:
- the compound binds to and results in increased activity of ESR2B protein (PMID 33049310)

Effects on cell and tissue processes:
- the compound results in decreased notochord morphogenesis, in Notochord (PMID 24136191)

Compound: S-methyl benzo(1,2,3)thiadiazole-7-carbothioate (MeSH C099403)
